Sdc4 (MGI:MGI:1349164)
Organism: Mus musculus
Type: Gene Ontology causal activity model

Annotated activities:
- Sdc4 acts causally upstream of or within neural tube closure [genetic interaction: PMID 23760952]
- Sdc4 acts causally upstream of or within wound healing [genetic interaction: PMID 23760952]
- Sdc4 acts causally upstream of or within inner ear receptor cell stereocilium organization [genetic interaction: PMID 23760952]
Other statements:
- Sdc4 (located in cell surface) [direct assay: PMID 15381701]